RHEA:27722: undecaprenyl-phosphate 4-deoxy-4-formamido-L-arabinose transferase

Enzyme classification: EC 2.4.2.53, undecaprenyl-phosphate 4-deoxy-4-formamido-L-arabinose transferase
Equation: UDP-4-deoxy-4-formamido-beta-L-arabinose + di-trans,octa-cis-undecaprenyl phosphate = 4-deoxy-4-formamido-alpha-L-arabinopyranosyl di-trans,octa-cis-undecaprenyl phosphate + UDP
Left side:
- UDP-4-deoxy-4-formamido-beta-L-arabinose [UDP-4-deoxy-4-formamido-β-L-arabinopyranose(2−)]: CHEBI:58709; formula C15H21N3O16P2, charge -2; SMILES O=CN[C@H]1CO[C@H](OP(=O)([O-])OP(=O)([O-])OC[C@H]2O[C@@H](n3ccc(=O)[nH]c3=O)[C@H](O)[C@@H]2O)[C@H](O)[C@H]1O
- di-trans,octa-cis-undecaprenyl phosphate [ditrans,polycis-undecaprenyl phosphate(2−)]: CHEBI:60392; formula C55H89O4P, charge -2; SMILES CC(C)=CCC/C(C)=C/CC/C(C)=C/CC/C(C)=C\CC/C(C)=C\CC/C(C)=C\CC/C(C)=C\CC/C(C)=C\CC/C(C)=C\CC/C(C)=C\CC/C(C)=C\COP(=O)([O-])[O-]
Right side:
- 4-deoxy-4-formamido-alpha-L-arabinopyranosyl di-trans,octa-cis-undecaprenyl phosphate [4-deoxy-4-formamido-α-L-arabinopyranosyl ditrans,polycis-undecaprenyl phosphate(1−)]: CHEBI:58909; formula C61H99NO8P, charge -1; SMILES CC(C)=CCC/C(C)=C/CC/C(C)=C/CC/C(C)=C\CC/C(C)=C\CC/C(C)=C\CC/C(C)=C\CC/C(C)=C\CC/C(C)=C\CC/C(C)=C\CC/C(C)=C\COP(=O)([O-])O[C@@H]1OC[C@H](NC=O)[C@H](O)[C@H]1O
- UDP [UDP(3−)]: CHEBI:58223; formula C9H11N2O12P2, charge -3; SMILES O=c1ccn([C@@H]2O[C@H](COP(=O)([O-])OP(=O)([O-])[O-])[C@@H](O)[C@H]2O)c(=O)[nH]1
Reaction SMILES (left to right): [H]C(=O)N[C@H]1CO[C@H](OP(=O)([O-])OP(=O)([O-])OC[C@H]2O[C@@H](N3C=CC(=O)NC3=O)[C@H](O)[C@@H]2O)[C@H](O)[C@H]1O.CC(C)=CCC/C(C)=C/CC/C(C)=C/CC/C(C)=C\CC/C(C)=C\CC/C(C)=C\CC/C(C)=C\CC/C(C)=C\CC/C(C)=C\CC/C(C)=C\CC/C(C)=C\COP(=O)([O-])[O-]>>CC(C)=CCC/C(C)=C/CC/C(C)=C/CC/C(C)=C\CC/C(C)=C\CC/C(C)=C\CC/C(C)=C\CC/C(C)=C\CC/C(C)=C\CC/C(C)=C\CC/C(C)=C\COP(=O)([O-])O[C@@H]1OC[C@H](NC=O)[C@H](O)[C@H]1O.O=C1C=CN([C@@H]2O[C@H](COP(=O)([O-])OP(=O)([O-])[O-])[C@@H](O)[C@H]2O)C(=O)N1
Status: approved, chemically balanced.
Gene Ontology function: GO:0099621 undecaprenyl-phosphate 4-deoxy-4-formamido-L-arabinose transferase activity
Cross-references: EcoCyc RXN0-3521; MetaCyc RXN0-3521; KEGG R07661

Enzymes curated in Swiss-Prot (74 proteins, 74 organisms):
- Escherichia coli (strain K12): arnC, Undecaprenyl-phosphate 4-deoxy-4-formamido-L-arabinose transferase (P77757; experimental; PMID:15695810)
- Aeromonas hydrophila subsp. hydrophila (strain ATCC 7966 / DSM 30187 / BCRC 13018 / CCUG 14551 / JCM 1027 / KCTC 2358 / NCIMB 9240 / NCTC 8049): arnC, Undecaprenyl-phosphate 4-deoxy-4-formamido-L-arabinose transferase (A0KGY7; by sequence model)
- Aeromonas salmonicida (strain A449): arnC, Undecaprenyl-phosphate 4-deoxy-4-formamido-L-arabinose transferase (A4SQW8; by sequence model)
- Edwardsiella ictaluri (strain 93-146): arnC, Undecaprenyl-phosphate 4-deoxy-4-formamido-L-arabinose transferase (C5BDQ5; by sequence model)
- Enterobacter sp. (strain 638): arnC, Undecaprenyl-phosphate 4-deoxy-4-formamido-L-arabinose transferase (A4WAM4; by sequence model)
- Erwinia tasmaniensis (strain DSM 17950 / CFBP 7177 / CIP 109463 / NCPPB 4357 / Et1/99): arnC, Undecaprenyl-phosphate 4-deoxy-4-formamido-L-arabinose transferase (B2VBJ0; by sequence model)
- Escherichia coli (strain 55989 / EAEC): arnC, Undecaprenyl-phosphate 4-deoxy-4-formamido-L-arabinose transferase (B7LAR9; by sequence model)
- Escherichia coli (strain ATCC 8739 / DSM 1576 / NBRC 3972 / NCIMB 8545 / WDCM 00012 / Crooks): arnC, Undecaprenyl-phosphate 4-deoxy-4-formamido-L-arabinose transferase (B1IXT3; by sequence model)
- Escherichia coli (strain K12 / DH10B): arnC, Undecaprenyl-phosphate 4-deoxy-4-formamido-L-arabinose transferase (B1X8W7; by sequence model)
- Escherichia coli (strain K12 / MC4100 / BW2952): arnC, Undecaprenyl-phosphate 4-deoxy-4-formamido-L-arabinose transferase (C4ZU96; by sequence model)
- Escherichia coli (strain SE11): arnC, Undecaprenyl-phosphate 4-deoxy-4-formamido-L-arabinose transferase (B6I7J7; by sequence model)
- Escherichia coli (strain SMS-3-5 / SECEC): arnC, Undecaprenyl-phosphate 4-deoxy-4-formamido-L-arabinose transferase (B1LLK8; by sequence model)
- Escherichia coli (strain UTI89 / UPEC): arnC, Undecaprenyl-phosphate 4-deoxy-4-formamido-L-arabinose transferase (Q1R9G1; by sequence model)
- Escherichia coli O127:H6 (strain E2348/69 / EPEC): arnC, Undecaprenyl-phosphate 4-deoxy-4-formamido-L-arabinose transferase (B7UFR6; by sequence model)
- Escherichia coli O139:H28 (strain E24377A / ETEC): arnC, Undecaprenyl-phosphate 4-deoxy-4-formamido-L-arabinose transferase (A7ZP72; by sequence model)
- Escherichia coli O157:H7: arnC, Undecaprenyl-phosphate 4-deoxy-4-formamido-L-arabinose transferase (Q8XDZ5; by sequence model)
- Escherichia coli O157:H7 (strain EC4115 / EHEC): arnC, Undecaprenyl-phosphate 4-deoxy-4-formamido-L-arabinose transferase (B5YX45; by sequence model)
- Escherichia coli O17:K52:H18 (strain UMN026 / ExPEC): arnC, Undecaprenyl-phosphate 4-deoxy-4-formamido-L-arabinose transferase (B7N5L9; by sequence model)
- Escherichia coli O1:K1 / APEC: arnC, Undecaprenyl-phosphate 4-deoxy-4-formamido-L-arabinose transferase (A1ADA6; by sequence model)
- Escherichia coli O45:K1 (strain S88 / ExPEC): arnC, Undecaprenyl-phosphate 4-deoxy-4-formamido-L-arabinose transferase (B7MG21; by sequence model)
- Escherichia coli O6:H1 (strain CFT073 / ATCC 700928 / UPEC): arnC, Undecaprenyl-phosphate 4-deoxy-4-formamido-L-arabinose transferase (Q8FFM2; by sequence model)
- Escherichia coli O6:K15:H31 (strain 536 / UPEC): arnC, Undecaprenyl-phosphate 4-deoxy-4-formamido-L-arabinose transferase (Q0TFI8; by sequence model)
- Escherichia coli O7:K1 (strain IAI39 / ExPEC): arnC, Undecaprenyl-phosphate 4-deoxy-4-formamido-L-arabinose transferase (B7NNT3; by sequence model)
- Escherichia coli O8 (strain IAI1): arnC, Undecaprenyl-phosphate 4-deoxy-4-formamido-L-arabinose transferase (B7M5T6; by sequence model)
- Escherichia coli O81 (strain ED1a): arnC, Undecaprenyl-phosphate 4-deoxy-4-formamido-L-arabinose transferase (B7MXT5; by sequence model)
- Escherichia coli O9:H4 (strain HS): arnC, Undecaprenyl-phosphate 4-deoxy-4-formamido-L-arabinose transferase (A8A2C1; by sequence model)
- Escherichia fergusonii (strain ATCC 35469 / DSM 13698 / CCUG 18766 / IAM 14443 / JCM 21226 / LMG 7866 / NBRC 102419 / NCTC 12128 / CDC 0568-73): arnC, Undecaprenyl-phosphate 4-deoxy-4-formamido-L-arabinose transferase (B7LM77; by sequence model)
- Klebsiella pneumoniae subsp. pneumoniae (strain ATCC 700721 / MGH 78578): arnC, Undecaprenyl-phosphate 4-deoxy-4-formamido-L-arabinose transferase (A6TF99; by sequence model)
- Klebsiella variicola (strain 342) (Klebsiella pneumoniae): arnC, Undecaprenyl-phosphate 4-deoxy-4-formamido-L-arabinose transferase (B5XTK8; by sequence model)
- Pectobacterium atrosepticum (strain SCRI 1043 / ATCC BAA-672) (Erwinia carotovora subsp. atroseptica): arnC, Undecaprenyl-phosphate 4-deoxy-4-formamido-L-arabinose transferase (Q6D2F0; by sequence model)
- Pectobacterium carotovorum subsp. carotovorum (strain PC1): arnC, Undecaprenyl-phosphate 4-deoxy-4-formamido-L-arabinose transferase (C6DAW6; by sequence model)
- Photorhabdus laumondii subsp. laumondii (strain DSM 15139 / CIP 105565 / TT01) (Photorhabdus luminescens subsp. laumondii): arnC, Undecaprenyl-phosphate 4-deoxy-4-formamido-L-arabinose transferase (Q7N3Q6; by sequence model)
- Proteus mirabilis (strain HI4320): arnC, Undecaprenyl-phosphate 4-deoxy-4-formamido-L-arabinose transferase (B4ETL6; by sequence model)
- Pseudomonas aeruginosa (strain ATCC 15692 / DSM 22644 / CIP 104116 / JCM 14847 / LMG 12228 / 1C / PRS 101 / PAO1): arnC, Undecaprenyl-phosphate 4-deoxy-4-formamido-L-arabinose transferase (Q9HY64; by sequence model)
- Pseudomonas aeruginosa (strain LESB58): arnC, Undecaprenyl-phosphate 4-deoxy-4-formamido-L-arabinose transferase (B7VBN3; by sequence model)
- Pseudomonas aeruginosa (strain UCBPP-PA14): arnC, Undecaprenyl-phosphate 4-deoxy-4-formamido-L-arabinose transferase (Q02R24; by sequence model)
- Pseudomonas fluorescens (strain ATCC BAA-477 / NRRL B-23932 / Pf-5): arnC, Undecaprenyl-phosphate 4-deoxy-4-formamido-L-arabinose transferase (Q4KC83; by sequence model)
- Pseudomonas fluorescens (strain Pf0-1): arnC, Undecaprenyl-phosphate 4-deoxy-4-formamido-L-arabinose transferase (Q3KCC2; by sequence model)
- Pseudomonas fluorescens (strain SBW25): arnC, Undecaprenyl-phosphate 4-deoxy-4-formamido-L-arabinose transferase (C3KAD3; by sequence model)
- Pseudomonas paraeruginosa (strain DSM 24068 / PA7) (Pseudomonas aeruginosa (strain PA7)): arnC, Undecaprenyl-phosphate 4-deoxy-4-formamido-L-arabinose transferase (A6V1P1; by sequence model)
- Pseudomonas savastanoi pv. phaseolicola (strain 1448A / Race 6) (Pseudomonas syringae pv. phaseolicola (strain 1448A / Race 6)): arnC, Undecaprenyl-phosphate 4-deoxy-4-formamido-L-arabinose transferase (Q48HZ2; by sequence model)
- Pseudomonas syringae pv. syringae (strain B728a): arnC, Undecaprenyl-phosphate 4-deoxy-4-formamido-L-arabinose transferase (Q4ZSZ3; by sequence model)
- Salmonella agona (strain SL483): arnC, Undecaprenyl-phosphate 4-deoxy-4-formamido-L-arabinose transferase (B5EZH7; by sequence model)
- Salmonella choleraesuis (strain SC-B67): arnC, Undecaprenyl-phosphate 4-deoxy-4-formamido-L-arabinose transferase (Q57M56; by sequence model)
- Salmonella dublin (strain CT_02021853): arnC, Undecaprenyl-phosphate 4-deoxy-4-formamido-L-arabinose transferase (B5FNT8; by sequence model)
- Salmonella enteritidis PT4 (strain P125109): arnC, Undecaprenyl-phosphate 4-deoxy-4-formamido-L-arabinose transferase (B5R271; by sequence model)
- Salmonella gallinarum (strain 287/91 / NCTC 13346): arnC, Undecaprenyl-phosphate 4-deoxy-4-formamido-L-arabinose transferase (B5RCC3; by sequence model)
- Salmonella heidelberg (strain SL476): arnC, Undecaprenyl-phosphate 4-deoxy-4-formamido-L-arabinose transferase (B4TBG5; by sequence model)
- Salmonella newport (strain SL254): arnC, Undecaprenyl-phosphate 4-deoxy-4-formamido-L-arabinose transferase (B4SYX0; by sequence model)
- Salmonella paratyphi A (strain AKU_12601): arnC, Undecaprenyl-phosphate 4-deoxy-4-formamido-L-arabinose transferase (B5BCP7; by sequence model)
- Salmonella paratyphi A (strain ATCC 9150 / SARB42): arnC, Undecaprenyl-phosphate 4-deoxy-4-formamido-L-arabinose transferase (Q5PNA5; by sequence model)
- Salmonella paratyphi B (strain ATCC BAA-1250 / SPB7): arnC, Undecaprenyl-phosphate 4-deoxy-4-formamido-L-arabinose transferase (A9N5B3; by sequence model)
- Salmonella paratyphi C (strain RKS4594): arnC, Undecaprenyl-phosphate 4-deoxy-4-formamido-L-arabinose transferase (C0Q070; by sequence model)
- Salmonella schwarzengrund (strain CVM19633): arnC, Undecaprenyl-phosphate 4-deoxy-4-formamido-L-arabinose transferase (B4TPI1; by sequence model)
- Salmonella typhi: arnC, Undecaprenyl-phosphate 4-deoxy-4-formamido-L-arabinose transferase (Q8Z541; by sequence model)
- Salmonella typhimurium (strain LT2 / SGSC1412 / ATCC 700720): arnC, Undecaprenyl-phosphate 4-deoxy-4-formamido-L-arabinose transferase (O52324)
- Serratia proteamaculans (strain 568): arnC, Undecaprenyl-phosphate 4-deoxy-4-formamido-L-arabinose transferase (A8GDR6; by sequence model)
- Shewanella sediminis (strain HAW-EB3): arnC, Undecaprenyl-phosphate 4-deoxy-4-formamido-L-arabinose transferase (A8FRR3; by sequence model)
- Shigella boydii serotype 4 (strain Sb227): arnC, Undecaprenyl-phosphate 4-deoxy-4-formamido-L-arabinose transferase (Q31YK3; by sequence model)
- Shigella dysenteriae serotype 1 (strain Sd197): arnC, Undecaprenyl-phosphate 4-deoxy-4-formamido-L-arabinose transferase (Q32DT4; by sequence model)
- Shigella flexneri: arnC, Undecaprenyl-phosphate 4-deoxy-4-formamido-L-arabinose transferase (Q7UC63; by sequence model)
- Shigella flexneri serotype 5b (strain 8401): arnC, Undecaprenyl-phosphate 4-deoxy-4-formamido-L-arabinose transferase (Q0T2M9; by sequence model)
- Shigella sonnei (strain Ss046): arnC, Undecaprenyl-phosphate 4-deoxy-4-formamido-L-arabinose transferase (Q3YZV2; by sequence model)
- Sodalis glossinidius (strain morsitans): arnC, Undecaprenyl-phosphate 4-deoxy-4-formamido-L-arabinose transferase (Q2NRV6; by sequence model)
- Wigglesworthia glossinidia brevipalpis: arnC, Undecaprenyl-phosphate 4-deoxy-4-formamido-L-arabinose transferase (Q8D342; by sequence model)
- Yersinia enterocolitica serotype O:8 / biotype 1B (strain NCTC 13174 / 8081): arnC, Undecaprenyl-phosphate 4-deoxy-4-formamido-L-arabinose transferase (A1JPP5; by sequence model)
- Yersinia pestis: arnC, Undecaprenyl-phosphate 4-deoxy-4-formamido-L-arabinose transferase (Q8ZDX7; by sequence model)
- Yersinia pestis (strain Pestoides F): arnC, Undecaprenyl-phosphate 4-deoxy-4-formamido-L-arabinose transferase (A4TIM3; by sequence model)
- Yersinia pestis bv. Antiqua (strain Angola): arnC, Undecaprenyl-phosphate 4-deoxy-4-formamido-L-arabinose transferase (A9R094; by sequence model)
- Yersinia pestis bv. Antiqua (strain Antiqua): arnC, Undecaprenyl-phosphate 4-deoxy-4-formamido-L-arabinose transferase (Q1C741; by sequence model)
- Yersinia pestis bv. Antiqua (strain Nepal516): arnC, Undecaprenyl-phosphate 4-deoxy-4-formamido-L-arabinose transferase (Q1CIH6; by sequence model)
- Yersinia pseudotuberculosis serotype I (strain IP32953): arnC, Undecaprenyl-phosphate 4-deoxy-4-formamido-L-arabinose transferase (Q93PD9; by sequence model)
- Yersinia pseudotuberculosis serotype IB (strain PB1/+): arnC, Undecaprenyl-phosphate 4-deoxy-4-formamido-L-arabinose transferase (B2K5L4; by sequence model)
- Yersinia pseudotuberculosis serotype O:3 (strain YPIII): arnC, Undecaprenyl-phosphate 4-deoxy-4-formamido-L-arabinose transferase (B1JJ29; by sequence model)

Literature: PMID:11535605, PMID:11706007, PMID:17928292
